Relations of Homo sapiens DUX4L2 in Comparative Toxicogenomics Database, through Pathway Commons

DUX4L2 is affected by aflatoxin B1 [PMID 27153756].